Data on one enzyme class from the literature (BRENDA)

Natural substrates and products:
- 2,3,5,6-tetrachlorohydroquinone + 2 glutathione -> 2,3,6-trichlorohydroquinone + Cl- + glutathione disulfide; Sphingobium sp. UG30 [Habash 2002, Habash 2009]
- 2,3,5,6-tetrachlorohydroquinone + 2 glutathione -> 2,3,6-trichlorohydroquinone + Cl- + glutathione disulfide (the enzyme converts tetrachlorohydroquinone to trichlorohydroquinone and trichlorohydroquinone to dichlorohydroquinone. The enzyme is involved in degradation of pentachlorophenol a widely used wood preservative); Sphingobium chlorophenolicum [Warner 2005, Willett 1996]
- 2,3,5,6-tetrachlorohydroquinone + 2 glutathione -> 2,3,6-trichlorohydroquinone + Cl- + glutathione disulfide (the enzyme converts tetrachlorohydroquinone to trichlorohydroquinone and trichlorohydroquinone to dichlorohydroquinone. The enzyme is involved in degradation of pentachlorophenol, a widely used wood preservative); Sphingobium chlorophenolicum [McCarthy 1996, Kiefer 2002a, Kiefer 2002b, Warner 2007a, Warner 2007b]
- 2,3,5,6-tetrachlorohydroquinone + 2 glutathione -> 2,3,6-trichlorohydroquinone + Cl- + glutathione disulfide (the enzyme is involved in degradation of pentachlorophenol); Sphingobium chlorophenolicum [Xun 1992]
- 2,3,6-trichlorohydroquinone + 2 glutathione -> 2,6-dichlorohydroquinone + Cl- + glutathione disulfide; Sphingobium sp. UG30 [Habash 2002, Habash 2009]
- 2,3,6-trichlorohydroquinone + 2 glutathione -> 2,6-dichlorohydroquinone + Cl- + glutathione disulfide (the enzyme converts tetrachlorohydroquinone to trichlorohydroquinone and trichlorohydroquinone to dichlorohydroquinone. The enzyme is involved in degradation of pentachlorophenol, a widely used wood preservative); Sphingobium chlorophenolicum [McCarthy 1996, Kiefer 2002a, Kiefer 2002b, Warner 2005, Warner 2007a, Warner 2007b, Willett 1996]
- 2,3,6-trichlorohydroquinone + 2 glutathione -> 2,6-dichlorohydroquinone + Cl- + glutathione disulfide (the enzyme is involved in degradation of pentachlorophenol); Sphingobium chlorophenolicum [Xun 1992]
- 3,6-dichlorogentisate + 2 glutathione -> 3-chlorogentisate + glutathione disulfide + chloride (isoform DsmH2 but not DsmH1 is responsible for the 6-dechlorination of 3,6-dichlorogentisate in vivo); Rhizorhabdus dicambivorans, Rhizorhabdus dicambivorans Ndbn-20 [Li 2018]

Substrates and products:
- no activity with TCHQ and 2,5-dichlorohydroquinone; Rhizorhabdus dicambivorans, Rhizorhabdus dicambivorans Ndbn-20 [Li 2018]
- 2,3,5,6-tetrachlorohydroquinone + 2 glutathione -> 2,3,6-trichlorohydroquinone + Cl- + glutathione disulfide (the enzyme converts tetrachlorohydroquinone to trichlorohydroquinone and trichlorohydroquinone to dichlorohydroquinone); Sphingobium chlorophenolicum [Warner 2007a, Willett 1996]
- 2,3,5,6-tetrachlorohydroquinone + 2 glutathione -> 2,3,6-trichlorohydroquinone + Cl- + glutathione disulfide (the enzyme converts tetrachlorohydroquinone to trichlorohydroquinone and trichlorohydroquinone to dichlorohydroquinone. In addition to trichlorohydroquinone and dichlorohydroquinone, the enzyme also produces substantial amounts of 2,3,5-trichloro-6-S-glutathionylhydroquinone and an unidentified isomer of dichloro-S-glutathionylhydroquinone. Treatment of the purified enzyme with dithiothreitol or use of freshly prepared crude extracts dramatically decreases the formation of S-glutathionylhydroquinone and the unidentified isomer of dichloro-S-glutathionylhydroquinone. 2,3,5-Trichloro-6-S-glutathionylhydroquinone and an unidentified isomer of dichloro-S-glutathionylhydroquinone are produced by enzyme that has undergone some type of oxidative damage and are therefore not physiologically relevant products. The fact that the oxidative damage can be repaired by DTT suggests that a cysteine or methionine residue may be involved); Sphingobium chlorophenolicum [McCarthy 1996]
- 2,3,5,6-tetrachlorohydroquinone + 2 glutathione -> 2,3,6-trichlorohydroquinone + Cl- + glutathione disulfide (the enzyme converts tetrachlorohydroquinone to trichlorohydroquinone and trichlorohydroquinone to dichlorohydroquinone. The enzyme binds the glutathione involved in the thioldisulfide exchange reaction very poorly and does not alter its pKa in order to improve its nucleophilicity. Remarkably, single-turnover kinetic studies show that the enzyme catalyzes this step by approximately 10000fold); Sphingobium chlorophenolicum [Warner 2005]
- 2,3,5,6-tetrachlorohydroquinone + 2 glutathione -> 2,3,6-trichlorohydroquinone + Cl- + glutathione disulfide (the enzyme converts tetrachlorohydroquinone to trichlorohydroquinone and trichlorohydroquinone to dichlorohydroquinone. The enzyme uses glutathione but not NADPH, NADH, dithiothreitol, or ascorbic acid as the reducing agent); Sphingobium chlorophenolicum [Xun 1992]
- 2,3,5,6-tetrachlorohydroquinone + 2 glutathione -> 2,3,6-trichlorohydroquinone + Cl- + glutathione disulfide (the enzyme converts tetrachlorohydroquinone to trichlorohydroquinone and trichlorohydroquinone to dichlorohydroquinone. The reaction does not involve nucleophilic aromatic substitution); Sphingobium chlorophenolicum [Kiefer 2002a]
- 2,3,5,6-tetrachlorohydroquinone + 2 glutathione -> 2,3,6-trichlorohydroquinone + Cl- + glutathione disulfide (the enzyme converts tetrachlorohydroquinone to trichlorohydroquinone and trichlorohydroquinone to dichlorohydroquinone. The reaction proceeds by a rapid equilibrium random sequential kinetic mechanism. Substrate analogues that lack a second hydroxyl group cannot be turned over to products, although they can bind to the active site. The rate of the reaction is strongly influenced by the number of electron withdrawing substituents on the substrate. These findings are consistent with a mechanism that begins with ketonization of the deprotonated substrate to form 2,3,5,6-tetrachloro-4-hydroxycyclohexa-2,4-dienone, followed by 1,4-elimination of HCl to from trichlorobenzoquinone. Subsequently, trichlorobenzoquinone is attacked by glutathione to form a glutathione conjugate); Sphingobium chlorophenolicum [Kiefer 2002b]
- 2,3,5,6-tetrachlorohydroquinone + 2 glutathione -> 2,3,6-trichlorohydroquinone + Cl- + glutathione disulfide (the first glutathione is involved in formation of a glutathione conjugate, while the second is involved in the final step of the reaction, a thiol-disulfide exchange reaction that regenerates the free enzyme and forms GSSG. The thiol-disulfide exchange reaction is the rate-limiting step in the reductive dehalogenation reaction under physiological conditions); Sphingobium chlorophenolicum [Warner 2007b]
- 2,3,6-trichlorohydroquinone + 2 glutathione -> 2,6-dichlorohydroquinone + Cl- + glutathione disulfide (the enzyme converts tetrachlorohydroquinone to trichlorohydroquinone and trichlorohydroquinone to dichlorohydroquinone); Sphingobium chlorophenolicum [McCarthy 1996, Kiefer 2002a, Kiefer 2002b, Willett 1996]
- 2,3,6-trichlorohydroquinone + 2 glutathione -> 2,6-dichlorohydroquinone + Cl- + glutathione disulfide (the enzyme converts tetrachlorohydroquinone to trichlorohydroquinone and trichlorohydroquinone to dichlorohydroquinone. Binding of trichlorohydroquinone (TriCHQ) to the active site is followed by rapid deprotonation to form TriCHQ-2 and subsequent formation of 3,5,6-trichloro-4-hydroxycyclohexa-2,4-dienone. Further conversion of 3,5,6-trichloro-4-hydroxycyclohexa-2,4-dienone to 2,6-dichlorohydroquinone proceeds only in the presence of glutathione. Conversion of 3,5,6-trichloro-4-hydroxycyclohexa-2,4-dienone to 2,6-dichlorohydroquinone during the first turnover is quite rapid, occurring at about 25/s when the enzyme is saturated with TriCHQ and glutathione. The rate of subsequent turnovers is limited by the rate of the thiol-disulfide exchange reaction required to regenerate the free enzyme after turnover, a reaction that is intrinsically less difficult, but is hampered by premature binding of the aromatic substrate to the active site before the catalytic cycle is completed); Sphingobium chlorophenolicum [Warner 2007a]
- 2,3,6-trichlorohydroquinone + 2 glutathione -> 2,6-dichlorohydroquinone + Cl- + glutathione disulfide (the enzyme converts tetrachlorohydroquinone to trichlorohydroquinone and trichlorohydroquinone to dichlorohydroquinone. The enzyme binds the glutathione involved in the thioldisulfide exchange reaction very poorly and does not alter its pKa in order to improve its nucleophilicity. Remarkably, single-turnover kinetic studies show that the enzyme catalyzes this step by approximately 10000fold); Sphingobium chlorophenolicum [Warner 2005]
- 2,3,6-trichlorohydroquinone + 2 glutathione -> 2,6-dichlorohydroquinone + Cl- + glutathione disulfide (the enzyme converts tetrachlorohydroquinone to trichlorohydroquinone and trichlorohydroquinone to dichlorohydroquinone. The enzyme uses glutathione but not NADPH, NADH, dithiothreitol, or ascorbic acid as the reducing agent); Sphingobium chlorophenolicum [Xun 1992]
- 2,3,6-trichlorohydroquinone + 2 glutathione -> 2,6-dichlorohydroquinone + Cl- + glutathione disulfide (the first glutathione is involved in formation of a glutathione conjugate, while the second is involved in the final step of the reaction, a thiol-disulfide exchange reaction that regenerates the free enzyme and forms GSSG. The thiol-disulfide exchange reaction is the rate-limiting step in the reductive dehalogenation reaction under physiological conditions); Sphingobium chlorophenolicum [Warner 2007b]
- 3,6-dichlorogentisate + 2 glutathione -> 3-chlorogentisate + glutathione disulfide + chloride; Rhizorhabdus dicambivorans, Rhizorhabdus dicambivorans Ndbn-20 [Li 2018]
- 6-chlorogentisate + 2 glutathione -> gentisate + glutathione disulfide + chloride; Rhizorhabdus dicambivorans, Rhizorhabdus dicambivorans Ndbn-20 [Li 2018]

Cofactors:
- glutathione; Rhizorhabdus dicambivorans [Li 2018]

Metals and ions:
- optimal activity at 0.1 mM total salts; Sphingobium chlorophenolicum [Xun 1992]

Activators (+):
- dithiothreitol (increasing DTT concentration results in increasing PcpC activity, reaching a maximum at approximately 30 mM DTT and remaining high up to 100 mM DTT); Sphingobium sp. UG30 [Habash 2002]

Inhibitors (-):
- PcpC is not inhibited by the 2,3,5,6-tetrachlorohydroquinone substrate at concentrations 0.3 mM; Sphingobium sp. UG30 [Habash 2002]
- 2,3,5,6-tetrachlorohydroquinone (inhibits the wild-typ enzyme and not the mutant enzyme); Sphingobium chlorophenolicum [Warner 2007b]
- 2,3,5,6-tetrachlorohydroquinone (mutant enzymes S15A and S12A displayed substrate inhibition above 0.035 mM); Sphingobium sp. UG30 [Habash 2009]
- 2,3,6-trichlorohydroquinone (noncompetitive inhibitor of the thiol-disulfide exchange reaction, in addition, dissociation of the GSSG product is inhibited by 2,3,6-trichlorohydroquinone); Sphingobium chlorophenolicum [Warner 2007b]
- Ag2+ (severely inhibited by 1 mM); Rhizorhabdus dicambivorans [Li 2018]
- Al3+ (moderately inhibited by 1 mM); Rhizorhabdus dicambivorans [Li 2018]
- Cd2+ (severely inhibited by 1 mM); Rhizorhabdus dicambivorans [Li 2018]
- Co2+ (moderately inhibited by 1 mM); Rhizorhabdus dicambivorans [Li 2018]
- Hg2+ (severely inhibited by 1 mM); Rhizorhabdus dicambivorans [Li 2018]
- Mn2+ (moderately inhibited by 1 mM); Rhizorhabdus dicambivorans [Li 2018]
- Ni2+ (moderately inhibited by 1 mM); Rhizorhabdus dicambivorans [Li 2018]
- SDS (severely inhibited by 5 mM); Rhizorhabdus dicambivorans [Li 2018]
- sodium iodoacetate (moderately inhibited by 5 mM); Rhizorhabdus dicambivorans [Li 2018]
- Zn2+ (severely inhibited by 1 mM); Rhizorhabdus dicambivorans [Li 2018]

Ki:
- 0.003 mM for 2,3,5,6-tetrachlorohydroquinone (pH 7.0, 20°C, mutant enzyme C156S); Sphingobium chlorophenolicum [Warner 2007b]

KM:
- 0.02 mM for 2,3,5,6-tetrachlorohydroquinone (pH 7.0, 20°C, mutant enzyme C13S); Sphingobium chlorophenolicum [Warner 2007b]
- 0.0203 mM for 2,3,5,6-tetrachlorohydroquinone (pH 8.7, 50°C); Sphingobium sp. UG30 [Habash 2002]
- 0.02359 mM for 3,6-dichlorogentisate (isoform DsmH2, at pH 7.4 and 30°C); Rhizorhabdus dicambivorans [Li 2018]
- 0.1492 mM for glutathione (pH 8.7, 50°C); Sphingobium sp. UG30 [Habash 2002]
- 103 mM for glutathione (pH 8.7, 37°C, mutant enzyme S12A); Sphingobium sp. UG30 [Habash 2009]
- 11.4 mM for 2,3,5,6-tetrachlorohydroquinone (pH 8.7, 37°, wild-type enzyme); Sphingobium sp. UG30 [Habash 2009]
- 16 mM for 2,3,5,6-tetrachlorohydroquinone (pH 8.7, 37°C, mutant enzyme C14A); Sphingobium sp. UG30 [Habash 2009]
- 188 mM for glutathione (pH 8.7, 37°C, wild-type enzyme); Sphingobium sp. UG30 [Habash 2009]
- 31.1 mM for 2,3,5,6-tetrachlorohydroquinone (pH 8.7, 37°C, mutant enzyme S12A); Sphingobium sp. UG30 [Habash 2009]
- 527 mM for glutathione (pH 8.7, 37°C, mutant enzyme S15A); Sphingobium sp. UG30 [Habash 2009]
- 790 mM for glutathione (pH 8.7, 37°C, mutant enzyme C14A); Sphingobium sp. UG30 [Habash 2009]

kcat:
- 1.4 s-1 for 2,3,5,6-tetrachlorohydroquinone (pH 8.7, 37°C, mutant enzyme C14A); Sphingobium sp. UG30 [Habash 2009]
- 3 s-1 for 2,3,5,6-tetrachlorohydroquinone (pH 7.0, 20°C, mutant enzyme C13SS); Sphingobium chlorophenolicum [Warner 2007b]
- 48.5 s-1 for 2,3,5,6-tetrachlorohydroquinone (pH 8.7, 50°C); Sphingobium sp. UG30 [Habash 2002]
- 6.3 s-1 for 2,3,5,6-tetrachlorohydroquinone (pH 8.7, 37°C, mutant enzyme S12A); Sphingobium sp. UG30 [Habash 2009]
- 7.15 s-1 for 3,6-dichlorogentisate (isoform DsmH2, at pH 7.4 and 30°C); Rhizorhabdus dicambivorans [Li 2018]
- 9.6 s-1 for 2,3,5,6-tetrachlorohydroquinone (pH 8.7, 37°, wild-type enzyme); Sphingobium sp. UG30 [Habash 2009]

kcat/KM:
- 0.087 mM-1 s-1 for 2,3,5,6-tetrachlorohydroquinone (pH 8.7, 37°C, mutant enzyme C14A); Sphingobium sp. UG30 [Habash 2009]
- 0.204 mM-1 s-1 for 2,3,5,6-tetrachlorohydroquinone (pH 8.7, 37°C, mutant enzyme S12A); Sphingobium sp. UG30 [Habash 2009]
- 0.839 mM-1 s-1 for 2,3,5,6-tetrachlorohydroquinone (pH 8.7, 37°, wild-type enzyme); Sphingobium sp. UG30 [Habash 2009]
- 2389 mM-1 s-1 for 2,3,5,6-tetrachlorohydroquinone (pH 8.7, 50°C); Sphingobium sp. UG30 [Habash 2002]

Specific activity:
- 103 µmol/min/mg (pH 8.7, 50°C); Sphingobium sp. UG30 [Habash 2002]
- 19.16 µmol/min/mg (isoform DsmH2, with 6-chlorogentisate as substrate, at pH 7.4 and 30°C); Rhizorhabdus dicambivorans [Li 2018]
- 23.24 µmol/min/mg (isoform DsmH2, with 3,6-dichlorogentisate as substrate, at pH 7.4 and 30°C); Rhizorhabdus dicambivorans [Li 2018]

Function:
- metabolism (the enzyme is involved in degradation of pentachlorophenol); Sphingobium chlorophenolicum [Warner 2005, Xun 1992]
- metabolism (the enzyme is involved in degradation of pentachlorophenol, a widely used wood preservative); Sphingobium chlorophenolicum [McCarthy 1996]

Variants:
- C13S (the mutant converts tetrachlorohydroquinone to 2,3,5-trichloro-6-S-glutathionylhydroquinone and an unidentified isomer of dichloro-S-glutathionylhydroquinone rather than to dichlorohydroquinone); Sphingobium chlorophenolicum [McCarthy 1996]
- C13S (the mutant enzyme catalyzes only the initial steps in the reaction. In the absence of Cys13, the intermediate 3,5-dichloro-6-S-glutathionyl-4-hydroxycyclohexa-2,4-dienone decomposes to a mixture of products in a pH-dependent fashion); Sphingobium chlorophenolicum [Kiefer 2002a]
- C13S (the mutant enzyme shows no affinity for the glutathione-Sepharose affinity matrix. The mutant enzyme is not inhibited by 2,3,6-trichlorohydroquinone); Sphingobium chlorophenolicum [Warner 2007b]
- C13S (the mutant enzyme, which catalyzes the reaction only to the point at which Cys13 is required. The reaction proceeds by a rapid equilibrium random sequential kinetic mechanism. Substrate analogues that lack a second hydroxyl group cannot be turned over to products, although they can bind to the active site. The rate of the reaction is strongly influenced by the number of electron withdrawing substituents on the substrate. These findings are consistent with a mechanism that begins with ketonization of the deprotonated substrate to form 2,3,5,6-tetrachloro-4-hydroxycyclohexa-2,4-dienone, followed by 1,4-elimination of HCl to from trichlorobenzoquinone. Subsequently, trichlorobenzoquinone is attacked by glutathione to form a glutathione conjugate that, in the absence of Cys13, decomposes to a mixture of products, either at the active site or after release into solution); Sphingobium chlorophenolicum [Kiefer 2002b]
- C14A (the mutant enzyme displays greater than 25fold decreased activity relative to the wild-type enzyme. The pH optimum decreases from 50°C for the wild-type enzyme to 44°C for mutant enzyme S12A); Sphingobium sp. UG30 [Habash 2009]
- C156S (experiments are carried out using C156S TCHQ dehalogenase, which has only one Cys residue at position 13 in the active site, in order to avoid complications in the synthesis of ESSG arising from reactions with Cys156, which is located on the surface at a distance from the active site. The substitution of Ser for Cys at position 156 does not appear to affect any properties of the enzyme); Sphingobium chlorophenolicum [Warner 2007b]
- S12A (the mutant enzyme displays greater than 25fold decreased activity relative to the wild-type enzyme, the mutant enzyme shows an increase in the molar ellipticity between 260 and 280 nm, relative to the wild-type enzyme. The pH optimum decreases from 50°C for the wild-type enzyme to 44°C for mutant enzyme S12A); Sphingobium sp. UG30 [Habash 2009]
- S15A (the mutant enzyme displays greater than 25fold decreased activity relative to the wild-type enzyme. The pH optimum decreases from 50°C for the wild-type enzyme to 40°C for mutant enzyme S12A); Sphingobium sp. UG30 [Habash 2009]
- Y7F (activity of the mutant enzyme is not significantly different from the wild-type enzyme); Sphingobium sp. UG30 [Habash 2009]
- Y9F (activity of the mutant enzyme is not significantly different from the wild-type enzyme); Sphingobium sp. UG30 [Habash 2009]

Subunits:
- x * 28000, SDS-PAGE; Sphingobium sp. UG30 [Habash 2009]
- dimer (2 * 30000, SDS-PAGE); Sphingobium sp. UG30, Sphingobium chlorophenolicum [Habash 2002, Xun 1992]
- monomer; Sphingobium chlorophenolicum [Warner 2007b]

Molecular weight:
- 28000 Da (SDS-PAGE); Sphingobium sp. UG30 [Habash 2009]
- 28245 Da (calculated from sequence); Sphingobium sp. UG30 [Habash 2002]
- 30000 Da (SDS-PAGE); Sphingobium sp. UG30 [Habash 2002]
- 56000 Da (gel filtration); Sphingobium sp. UG30 [Habash 2002]
- 60000 Da (non-denaturing PAGE); Sphingobium chlorophenolicum [Xun 1992]

pH optimum:
- 6-7; Sphingobium chlorophenolicum [Xun 1992]
- 7.2 (assay at); Sphingobium chlorophenolicum [McCarthy 1996]
- 7.4 (in 50 mM Tris-HCl); Rhizorhabdus dicambivorans [Li 2018]
- 8.7; Sphingobium sp. UG30 [Habash 2002]

pH range:
- 8-9.5 (pH 8.0: about 50% of maximal activity, pH 9.5: about 40% of maximal activity); Sphingobium sp. UG30 [Habash 2002]

Temperature optimum:
- 30 °C; Rhizorhabdus dicambivorans [Li 2018]
- 40 °C; Sphingobium chlorophenolicum [Xun 1992]
- 40 °C (mutant enzyme S15A); Sphingobium sp. UG30 [Habash 2009]
- 44 °C (mutant enzyme S12A and mutant enzyme C14A); Sphingobium sp. UG30 [Habash 2009]
- 50 °C; Sphingobium sp. UG30 [Habash 2002]
- 50 °C (wild-type enzyme); Sphingobium sp. UG30 [Habash 2009]

Temperature range:
- 30-50 °C (30°C: about 30% of maximal activity, 50°C: about 60% of maximal activity); Sphingobium sp. UG30 [Habash 2002]

pI:
- 4.99 (calculated from sequence); Sphingobium sp. UG30 [Habash 2002]

Thermal stability:
- 100 °C (10 min, complete inactivation); Sphingobium sp. UG30 [Habash 2002]

Storage:
- -20°C, enzyme activity is retained during storage under these conditions for at least 6 weeks; Sphingobium sp. UG30 [Habash 2009]
- -20°C, no measurable loss of activity over a period of 1 month; Sphingobium chlorophenolicum [Xun 1992]

Oxidation stability:
- sensitive to oxygen, a loss of enzyme activity occurrs when DTT is not included in elution buffers during purification; Sphingobium chlorophenolicum [Xun 1992]
- the enzyme undergoes oxidative damage during purification which causes it to form aberrant products. The damage is reversible by treatment with dithiothreitol. Possible types of oxidative damage include an inappropriate disulfide bond, a cysteine sulfenic acid, or a methionine sulfoxide; Sphingobium chlorophenolicum [Willett 1996]

Cloning:
- expressed in Escherichia coli BL21(DE3) cells; Rhizorhabdus dicambivorans [Li 2018]
- expression in Escherichia coli; Sphingobium sp. UG30 [Habash 2002, Habash 2009]
- expression in Escherichia coli JM105; Sphingobium chlorophenolicum [McCarthy 1996]

Purification:
- Co2+ chelate affinity column chromatography, and Superdex 200 gel filtration; Rhizorhabdus dicambivorans [Li 2018]

kcat/KM Value [1/(mM*s)]:
- 271.7 (isoform DsmH2, at pH 7.4 and 30°C); Rhizorhabdus dicambivorans [Li 2018]

Enzyme: EC 1.21.4.5: tetrachlorohydroquinone reductive dehalogenase.
Synonyms: PCP hydroxylase, pcpC, TCHQ dehalogenase, tetrachloro-p-hydroquinone reductive dehalogenase, tetrachlorohydroquinone dehalogenase, tetrachlorohydroquinone reductive dehalogenase
KEGG pathways: Chlorocyclohexane and chlorobenzene degradation; Microbial metabolism in diverse environments
Protein:
- Rhizorhabdus dicambivorans, Rhizorhabdus dicambivorans Ndbn-20 [Li 2018]
- pcpC (Q03520); Sphingobium chlorophenolicum [McCarthy 1996, Kiefer 2002a, Kiefer 2002b, Warner 2005, Warner 2007a, Warner 2007b, Willett 1996, Xun 1992]
- pcpC (Q937X0); Sphingobium sp. UG30 [Habash 2002, Habash 2009]
Names used:
- 3,6-DCGA dehalogenase; Rhizorhabdus dicambivorans [Li 2018]
- 3,6-dichlorogentisate dehalogenase; Rhizorhabdus dicambivorans [Li 2018]
- DsmH2 (isoform); Rhizorhabdus dicambivorans [Li 2018]
- PCP hydroxylase; Sphingobium chlorophenolicum [Xun 1992]
- pcpC; Sphingobium sp. UG30, Sphingobium chlorophenolicum [Habash 2002, McCarthy 1996, Habash 2009]
- TCHQ dehalogenase; Sphingobium chlorophenolicum [McCarthy 1996, Kiefer 2002a, Warner 2005, Warner 2007b, Willett 1996]
- tetrachloro-p-hydroquinone reductive dehalogenase; Sphingobium chlorophenolicum [Xun 1992]
- tetrachlorohydroquinone dehalogenase; Sphingobium chlorophenolicum [McCarthy 1996, Kiefer 2002a, Warner 2007a, Warner 2007b, Willett 1996]
- tetrachlorohydroquinone reductive dehalogenase; Sphingobium sp. UG30 [Habash 2002]

References:
[Habash 2002] Habash, M.B.; Beaudette, L.A.; Cassidy, M.B.; Leung, K.T.; Hoang, T.A.; Vogel, H.J.; Trevors, J.T.; Lee, H. Characterization of tetrachlorohydroquinone reductive dehalogenase from Sphingomonas sp. UG30 (2002), Biochem. Biophys. Res. Commun., 299, 634-640 .
[McCarthy 1996] McCarthy, D.L.; Navarrete, S.; Willett, W.S.; Babbitt, P.C.; Copley, S.D. Exploration of the relationship between tetrachlorohydroquinone dehalogenase and the glutathione S-transferase superfamily (1996), Biochemistry, 35, 14634-14642 .
[Kiefer 2002a] Kiefer, P.M.; McCarthy, D.L.; Copley, S.D. The reaction catalyzed by tetrachlorohydroquinone dehalogenase does not involve nucleophilic aromatic substitution (2002), Biochemistry, 41, 1308-1314 .
[Kiefer 2002b] Kiefer, P.M.; Copley, S.D. Characterization of the initial steps in the reductive dehalogenation catalyzed by tetrachlorohydroquinone dehalogenase (2002), Biochemistry, 41, 1315-1322 .
[Warner 2005] Warner, J.R.; Lawson, S.L.; Copley, S.D. A mechanistic investigation of the thiol-disulfide exchange step in the reductive dehalogenation catalyzed by tetrachlorohydroquinone dehalogenase (2005), Biochemistry, 44, 10360-10368 .
[Warner 2007a] Warner, J.R.; Copley, S.D. Pre-steady-state kinetic studies of the reductive dehalogenation catalyzed by tetrachlorohydroquinone dehalogenase (2007), Biochemistry, 46, 13211-13222 .
[Warner 2007b] Warner, J.R.; Copley, S.D. Mechanism of the severe inhibition of tetrachlorohydroquinone dehalogenase by its aromatic substrates (2007), Biochemistry, 46, 4438-4447 .
[Willett 1996] Willett, W.S.; Copley, S.D. Identification and localization of a stable sulfenic acid in peroxide-treated tetrachlorohydroquinone dehalogenase using electrospray mass spectrometry (1996), Chem. Biol., 3, 851-857 .
[Xun 1992] Xun, L.; Topp, E.; Orser, C. Purification and characterization of a tetrachloro-p-hydroquinone reductive dehalogenase from a Flavobacterium sp (1992), J. Bacteriol., 174, 8003-8007 .
[Habash 2009] Habash, M.; Chu, B.C.; Trevors, J.T.; Lee, H. Mutational study of the role of N-terminal amino acid residues in tetrachlorohydroquinone reductive dehalogenase from Sphingomonas sp. UG30 (2009), Res. Microbiol., 160, 553-559 .
[Li 2018] Li, N.; Tong, R.L.; Yao, L.; Chen, Q.; Yan, X.; Ding, D.R.; Qiu, J.G.; He, J.; Jiang, J.D. Roles of two glutathione-dependent 3,6-dichlorogentisate dehalogenases in Rhizorhabdus dicambivorans Ndbn-20 in the catabolism of the herbicide dicamba (2018), Appl. Environ. Microbiol., 84, e00623-18.